# TRAF3IP2
Type: protein
Organism: Homo sapiens
Identifier: O43734
Protein name: E3 ubiquitin ligase TRAF3IP2

Curated causal relations that act on it:
- IKBKE (Inhibitor of nuclear factor kappa-B kinase subunit epsilon) up-regulates the activity of TRAF3IP2 by phosphorylation at Ser328 (KVILNYPsPWDHEER).
  Evidence (PMID 21822257; Homo sapiens): IKKi was required for IL-17-induced phosphorylation of Act1 on Ser311, adjacent to a putative TRAF-binding motif. Substitution of the serine at position 311 with alanine impaired the IL-17-mediated Act1-TRAF2-TRAF5 interaction and gene expression. Thus, IKKi is a kinase newly identified as modulating IL-17 signaling through its effect on Act1 phosphorylation and consequent function.